Type: complex
Organism: Homo sapiens

Curated causal relations that act on it:
1. RMDN3 (Regulator of microtubule dynamics protein 3) is a component of [this complex].
  Evidence (PMID 30841933; Rattus norvegicus, brain): Here, we demonstrate that the VAPB-PTPIP51 tethers regulate synaptic activity. VAPB and PTPIP51 localise and form contacts at synapses, and stimulating neuronal activity increases ER-mitochondria contacts and the VAPB-PTPIP51 interaction.
2. VAPB (Vesicle-associated membrane protein-associated protein B/C) is a component of [this complex].
  Evidence (PMID 30841933; Rattus norvegicus, brain): Here, we demonstrate that the VAPB-PTPIP51 tethers regulate synaptic activity. VAPB and PTPIP51 localise and form contacts at synapses, and stimulating neuronal activity increases ER-mitochondria contacts and the VAPB-PTPIP51 interaction.

Regulated entity: VAPB-PTPIP51 complex
Identifier: SIGNOR-C275
Members: VAPB, RMDN3